2-(4-morpholinyl)-8-phenyl-4H-1-benzopyran-4-one (part 10 of 10)
Homo sapiens, Comparative Toxicogenomics Database, MeSH C085911

- 2-(4-morpholinyl)-8-phenyl-4H-1-benzopyran-4-one results in increased negative regulation of telomerase activity, in U937 Cells (PMID 25282637)
- 2-(4-morpholinyl)-8-phenyl-4H-1-benzopyran-4-one results in increased negative regulation of telomerase activity, in THP-1 Cells (PMID 25282637)
- 2-(4-morpholinyl)-8-phenyl-4H-1-benzopyran-4-one inhibits the reaction [IGF1 protein inhibits the reaction [sodium arsenite results in decreased neuron projection development]], in Neurons, Cell Line, Tumor (PMID 37853848)
- 2-(4-morpholinyl)-8-phenyl-4H-1-benzopyran-4-one inhibits the reaction [INS protein inhibits the reaction [sodium arsenite results in decreased neuron projection morphogenesis]], in Neural Stem Cells, Cell Line, Tumor (PMID 25982963)
- [2-(4-morpholinyl)-8-phenyl-4H-1-benzopyran-4-one co-treated with Benzo(a)pyrene] results in increased nitric oxide transport, in Hepatocytes, Cell Line, Extracellular Space (PMID 30726812)
- [[2-(4-morpholinyl)-8-phenyl-4H-1-benzopyran-4-one co-treated with Benzo(a)pyrene] results in increased nitric oxide transport] which results in increased export of Nitric Oxide, in Hepatocytes, Cell Line, Extracellular Space (PMID 30726812)
- 2-(4-morpholinyl)-8-phenyl-4H-1-benzopyran-4-one results in increased nitric oxide transport, in Hepatocytes, Cell Line, Extracellular Space (PMID 30726812)
- [2-(4-morpholinyl)-8-phenyl-4H-1-benzopyran-4-one results in increased nitric oxide transport] which results in increased export of Nitric Oxide, in Hepatocytes, Cell Line, Extracellular Space (PMID 30726812)
- 2-(4-morpholinyl)-8-phenyl-4H-1-benzopyran-4-one inhibits the reaction [A2M protein modified form results in increased phosphatidylcholine biosynthetic process], in Prostate, Cell Line, Tumor (PMID 25720493)
- 2-(4-morpholinyl)-8-phenyl-4H-1-benzopyran-4-one inhibits the reaction [INS protein results in increased phosphatidylcholine biosynthetic process], in Prostate, Cell Line, Tumor (PMID 25720493)
- 2-(4-morpholinyl)-8-phenyl-4H-1-benzopyran-4-one promotes the reaction [Benzo(a)pyrene results in decreased plasma membrane organization], in Hepatocytes, Cell Line (PMID 30726812)
- 2-(4-morpholinyl)-8-phenyl-4H-1-benzopyran-4-one results in decreased plasma membrane organization, in Hepatocytes, Cell Line (PMID 30726812)
- 2-(4-morpholinyl)-8-phenyl-4H-1-benzopyran-4-one inhibits the reaction [alanyl-tyrosyl-prolyl-glycyl-lysyl-phenylalanine results in increased platelet aggregation], in Blood (PMID 19814731)
- 2-(4-morpholinyl)-8-phenyl-4H-1-benzopyran-4-one inhibits the reaction [F2 protein results in increased platelet aggregation], in Blood (PMID 19814731)
- 2-(4-morpholinyl)-8-phenyl-4H-1-benzopyran-4-one inhibits the reaction [TFLLRNPNDK-NH2 results in increased platelet aggregation], in Blood (PMID 19814731)
- 2-(4-morpholinyl)-8-phenyl-4H-1-benzopyran-4-one inhibits the reaction [salvin inhibits the reaction [Paraquat results in increased positive regulation of apoptotic DNA fragmentation]], in Neural Stem Cells, Cell Line, Tumor (PMID 26686574)
- 2-(4-morpholinyl)-8-phenyl-4H-1-benzopyran-4-one affects positive regulation of apoptotic process, in Embryonic Structures, Neural Stem Cells, Cell Line (PMID 23219847)
- [2-(4-morpholinyl)-8-phenyl-4H-1-benzopyran-4-one co-treated with U 0126 co-treated with pyrazolanthrone] inhibits the reaction [xanthohumol results in increased positive regulation of apoptotic process], in Cell Line, Tumor, Nasopharynx (PMID 35229981)
- 2-(4-morpholinyl)-8-phenyl-4H-1-benzopyran-4-one inhibits the reaction [delphinidin inhibits the reaction [TGFB1 results in increased positive regulation of apoptotic process]], in Bone Marrow, Mesenchymal Stem Cells, Hepatocytes, Cells, Cultured (PMID 30365941)
- 2-(4-morpholinyl)-8-phenyl-4H-1-benzopyran-4-one inhibits the reaction [EPO protein results in decreased positive regulation of apoptotic process], in Neurons, Cell Line (PMID 23384249)
- 2-(4-morpholinyl)-8-phenyl-4H-1-benzopyran-4-one promotes the reaction [bufotalin results in increased positive regulation of apoptotic process], in Hep G2 Cells (PMID 22841670)
- 2-(4-morpholinyl)-8-phenyl-4H-1-benzopyran-4-one promotes the reaction [butylparaben results in increased positive regulation of apoptotic process], in Trophoblasts, Cell Line (PMID 29319206)
- 2-(4-morpholinyl)-8-phenyl-4H-1-benzopyran-4-one promotes the reaction [Colistin results in increased positive regulation of apoptotic process], in A549 Cells (PMID 35378205)
- 2-(4-morpholinyl)-8-phenyl-4H-1-benzopyran-4-one promotes the reaction [cordycepin results in increased positive regulation of apoptotic process], in THP-1 Cells (PMID 25282637)
- 2-(4-morpholinyl)-8-phenyl-4H-1-benzopyran-4-one promotes the reaction [cordycepin results in increased positive regulation of apoptotic process], in U937 Cells (PMID 25282637)
- 2-(4-morpholinyl)-8-phenyl-4H-1-benzopyran-4-one promotes the reaction [Deoxyglucose results in increased positive regulation of apoptotic process], in Cell Line, Tumor (PMID 23041229)
- 2-(4-morpholinyl)-8-phenyl-4H-1-benzopyran-4-one promotes the reaction [Glucose results in increased positive regulation of apoptotic process], in Human Umbilical Vein Endothelial Cells (PMID 25373458)
- 2-(4-morpholinyl)-8-phenyl-4H-1-benzopyran-4-one promotes the reaction [platycodin D results in increased positive regulation of apoptotic process], in Hep G2 Cells (PMID 24048756)
- 2-(4-morpholinyl)-8-phenyl-4H-1-benzopyran-4-one promotes the reaction [sodium arsenite affects positive regulation of apoptotic process], in Embryonic Structures, Neural Stem Cells, Cell Line (PMID 23219847)
- 2-(4-morpholinyl)-8-phenyl-4H-1-benzopyran-4-one promotes the reaction [[sulforaphane co-treated with TNFSF10 protein] results in increased positive regulation of apoptotic process], in Urinary Bladder, Cell Line, Tumor (PMID 29792947)
- 2-(4-morpholinyl)-8-phenyl-4H-1-benzopyran-4-one results in increased positive regulation of apoptotic process, in Urinary Bladder, Cell Line, Tumor (PMID 29792947)
- 2-(4-morpholinyl)-8-phenyl-4H-1-benzopyran-4-one results in increased positive regulation of apoptotic process, in Reed-Sternberg Cells, Cell Line, Tumor (PMID 16412023)
- 2-(4-morpholinyl)-8-phenyl-4H-1-benzopyran-4-one promotes the reaction [quinocetone results in increased positive regulation of autophagy], in Hep G2 Cells (PMID 27098396)
- 2-(4-morpholinyl)-8-phenyl-4H-1-benzopyran-4-one inhibits the reaction [2''-galloylhyperin inhibits the reaction [Hydrogen Peroxide results in increased positive regulation of cell death]], in Hep G2 Cells (PMID 28213291)
- 2-(4-morpholinyl)-8-phenyl-4H-1-benzopyran-4-one inhibits the reaction [rebamipide inhibits the reaction [Fluorouracil results in increased positive regulation of cell death]], in Mouth, Keratinocytes, Cells, Cultured (PMID 29054700)
- 2-(4-morpholinyl)-8-phenyl-4H-1-benzopyran-4-one promotes the reaction [2,5-diaziridinyl-3-(hydroxymethyl)-6-methyl-1,4-benzoquinone analog results in increased positive regulation of cell death], in Lung, Cell Line, Tumor (PMID 26630137)
- 2-(4-morpholinyl)-8-phenyl-4H-1-benzopyran-4-one promotes the reaction [Etoposide results in increased positive regulation of cell death], in Lung, Cell Line, Tumor (PMID 26046675)
- 2-(4-morpholinyl)-8-phenyl-4H-1-benzopyran-4-one promotes the reaction [Phytochemicals results in increased positive regulation of cell death], in HeLa Cells (PMID 25305377)
- 2-(4-morpholinyl)-8-phenyl-4H-1-benzopyran-4-one results in increased positive regulation of cell death, in Skin, Cell Line, Tumor (PMID 23125191)
- MSMO1 protein inhibits the reaction [2-(4-morpholinyl)-8-phenyl-4H-1-benzopyran-4-one results in increased positive regulation of cell death], in Skin, Cell Line, Tumor (PMID 23125191)
- NSDHL protein inhibits the reaction [2-(4-morpholinyl)-8-phenyl-4H-1-benzopyran-4-one results in increased positive regulation of cell death], in Skin, Cell Line, Tumor (PMID 23125191)
- 2-(4-morpholinyl)-8-phenyl-4H-1-benzopyran-4-one inhibits the reaction [Cadmium Chloride results in increased positive regulation of cell migration], in HT29 Cells (PMID 31120230)
- 2-(4-morpholinyl)-8-phenyl-4H-1-benzopyran-4-one inhibits the reaction [CCL3 protein results in increased positive regulation of cell migration], in Colon, Cell Line, Tumor (PMID 36346222)
- 2-(4-morpholinyl)-8-phenyl-4H-1-benzopyran-4-one inhibits the reaction [EGF protein results in increased positive regulation of cell migration], in Pancreas, Cell Line, Tumor (PMID 26109002)
- 2-(4-morpholinyl)-8-phenyl-4H-1-benzopyran-4-one inhibits the reaction [HRAS protein affects positive regulation of cell migration], in Breast, Cell Line, Tumor (PMID 23877152)
- 2-(4-morpholinyl)-8-phenyl-4H-1-benzopyran-4-one promotes the reaction [andrographolide results in decreased positive regulation of cell migration], in Bone and Bones, Cell Line, Tumor (PMID 35917943)
- 2-(4-morpholinyl)-8-phenyl-4H-1-benzopyran-4-one inhibits the reaction [CYP3A4 protein results in increased positive regulation of cell population proliferation], in Hepatocytes, Cell Line (PMID 21566342)
- 2-(4-morpholinyl)-8-phenyl-4H-1-benzopyran-4-one inhibits the reaction [Diethylhexyl Phthalate affects positive regulation of cell population proliferation], in Liver, Cell Line, Tumor (PMID 23793038)
- 2-(4-morpholinyl)-8-phenyl-4H-1-benzopyran-4-one inhibits the reaction [Quinpirole results in decreased positive regulation of cell population proliferation], in Lung, Cell Line, Tumor, Neoplastic Stem Cells (PMID 27920206)
- 2-(4-morpholinyl)-8-phenyl-4H-1-benzopyran-4-one promotes the reaction [andrographolide results in decreased positive regulation of cell population proliferation], in Bone and Bones, Cell Line, Tumor (PMID 35917943)
- 2-(4-morpholinyl)-8-phenyl-4H-1-benzopyran-4-one promotes the reaction [Etoposide results in decreased positive regulation of cell population proliferation], in Lung, Cell Line, Tumor (PMID 26046675)
- 2-(4-morpholinyl)-8-phenyl-4H-1-benzopyran-4-one promotes the reaction [Glucose results in decreased positive regulation of cell population proliferation], in Human Umbilical Vein Endothelial Cells (PMID 25373458)
- 2-(4-morpholinyl)-8-phenyl-4H-1-benzopyran-4-one promotes the reaction [Resveratrol results in decreased positive regulation of cell population proliferation], in Sebaceous Glands, Epithelial Cells, Cell Line, Transformed (PMID 25672876)
- 2-(4-morpholinyl)-8-phenyl-4H-1-benzopyran-4-one promotes the reaction [Sirolimus results in decreased positive regulation of cell population proliferation], in MCF-7 Cells (PMID 23255002)
- 2-(4-morpholinyl)-8-phenyl-4H-1-benzopyran-4-one results in decreased positive regulation of cell population proliferation, in Hepatocytes, Cell Line (PMID 21566342)
- 2-(4-morpholinyl)-8-phenyl-4H-1-benzopyran-4-one results in decreased positive regulation of cell population proliferation, in MCF-7 Cells (PMID 23255002)
- 2-(4-morpholinyl)-8-phenyl-4H-1-benzopyran-4-one inhibits the reaction [Diethylhexyl Phthalate affects positive regulation of cellular response to oxidative stress], in Liver, Cell Line, Tumor (PMID 23793038)
- 2-(4-morpholinyl)-8-phenyl-4H-1-benzopyran-4-one inhibits the reaction [[PDGFB protein binds to PDGFB protein] which affects positive regulation of epithelial cell migration], in Retina, Epithelial Cells, Cell Line (PMID 23457620)
- 2-(4-morpholinyl)-8-phenyl-4H-1-benzopyran-4-one inhibits the reaction [Tetradecanoylphorbol Acetate results in increased positive regulation of epithelial to mesenchymal transition], in MCF-7 Cells (PMID 25656647)
- 2-(4-morpholinyl)-8-phenyl-4H-1-benzopyran-4-one inhibits the reaction [amentoflavone inhibits the reaction [1-Methyl-4-phenylpyridinium results in decreased positive regulation of ERK1 and ERK2 cascade]], in Neural Stem Cells, Cell Line, Tumor (PMID 28185818)
- 2-(4-morpholinyl)-8-phenyl-4H-1-benzopyran-4-one results in increased positive regulation of ERK1 and ERK2 cascade, in HeLa Cells (PMID 30911355)
- [Chelating Agents binds to Copper] inhibits the reaction [2-(4-morpholinyl)-8-phenyl-4H-1-benzopyran-4-one results in increased positive regulation of ERK1 and ERK2 cascade], in HeLa Cells (PMID 30911355)
- 2-(4-morpholinyl)-8-phenyl-4H-1-benzopyran-4-one inhibits the reaction [salvin results in increased positive regulation of glutathione peroxidase activity], in Neural Stem Cells, Cell Line, Tumor (PMID 26686574)
- 2-(4-morpholinyl)-8-phenyl-4H-1-benzopyran-4-one results in increased positive regulation of JNK cascade, in HeLa Cells (PMID 25305377)
- 2-(4-morpholinyl)-8-phenyl-4H-1-benzopyran-4-one inhibits the reaction [Particulate Matter results in increased positive regulation of leukocyte cell-cell adhesion], in U937 Cells, A549 Cells (PMID 29329563)
- 2-(4-morpholinyl)-8-phenyl-4H-1-benzopyran-4-one inhibits the reaction [voacangine inhibits the reaction [Oxygen deficiency results in increased positive regulation of lipid catabolic process]], in Brain, Hippocampus, Neurons, Cell Line (PMID 38666302)
- 2-(4-morpholinyl)-8-phenyl-4H-1-benzopyran-4-one promotes the reaction [Oxygen deficiency results in increased positive regulation of lipid catabolic process], in Brain, Hippocampus, Neurons, Cell Line (PMID 38666302)
- 2-(4-morpholinyl)-8-phenyl-4H-1-benzopyran-4-one inhibits the reaction [[Methionine deficiency co-treated with Choline deficiency] results in increased positive regulation of lipid storage], in Liver, Cell Line, Tumor (PMID 25712622)
- 2-(4-morpholinyl)-8-phenyl-4H-1-benzopyran-4-one promotes the reaction [butylparaben results in increased positive regulation of mitochondrial depolarization], in Trophoblasts, Cell Line (PMID 29319206)
- 2-(4-morpholinyl)-8-phenyl-4H-1-benzopyran-4-one inhibits the reaction [Diethylhexyl Phthalate affects positive regulation of mitochondrial membrane potential], in Liver, Cell Line, Tumor (PMID 23793038)
- 2-(4-morpholinyl)-8-phenyl-4H-1-benzopyran-4-one inhibits the reaction [Ethosuximide results in increased positive regulation of neuron differentiation], in Hippocampus, Neural Stem Cells, Cells, Cultured (PMID 26420483)
- 2-(4-morpholinyl)-8-phenyl-4H-1-benzopyran-4-one inhibits the reaction [Tetradecanoylphorbol Acetate results in increased positive regulation of NF-kappaB transcription factor activity], in MCF-7 Cells (PMID 25656647)
- 2-(4-morpholinyl)-8-phenyl-4H-1-benzopyran-4-one inhibits the reaction [amurensin G affects positive regulation of nitric oxide biosynthetic process], in Urinary Bladder, Cell Line, Tumor (PMID 22982565)
- 2-(4-morpholinyl)-8-phenyl-4H-1-benzopyran-4-one inhibits the reaction [EPO protein results in increased positive regulation of nitric oxide biosynthetic process], in Microglia, Cell Line (PMID 23384249)
- 2-(4-morpholinyl)-8-phenyl-4H-1-benzopyran-4-one inhibits the reaction [tricarbonyldichlororuthenium (II) dimer results in increased positive regulation of p38MAPK cascade], in Myocytes, Cardiac, Cells, Cultured (PMID 26385185)
- 2-(4-morpholinyl)-8-phenyl-4H-1-benzopyran-4-one results in increased positive regulation of p38MAPK cascade, in HeLa Cells (PMID 25305377)
- 2-(4-morpholinyl)-8-phenyl-4H-1-benzopyran-4-one results in decreased positive regulation of phagocytosis, in Monocytes, Cell Line (PMID 17958546)
- 2-(4-morpholinyl)-8-phenyl-4H-1-benzopyran-4-one inhibits the reaction [amentoflavone inhibits the reaction [1-Methyl-4-phenylpyridinium results in decreased positive regulation of phosphatidylinositol 3-kinase activity]], in Neural Stem Cells, Cell Line, Tumor (PMID 28185818)
- 2-(4-morpholinyl)-8-phenyl-4H-1-benzopyran-4-one results in decreased positive regulation of phosphatidylinositol 3-kinase activity, in Neural Stem Cells, Cell Line, Tumor (PMID 28185818)
- 2-(4-morpholinyl)-8-phenyl-4H-1-benzopyran-4-one inhibits the reaction [Diethylhexyl Phthalate affects positive regulation of phosphatidylinositol 3-kinase signaling], in Liver, Cell Line, Tumor (PMID 23793038)
- 2-(4-morpholinyl)-8-phenyl-4H-1-benzopyran-4-one inhibits the reaction [2''-galloylhyperin results in increased positive regulation of protein import into nucleus], in Hep G2 Cells (PMID 28213291)
- 2-(4-morpholinyl)-8-phenyl-4H-1-benzopyran-4-one inhibits the reaction [[2''-galloylhyperin results in increased positive regulation of protein import into nucleus] which affects the localization of NFE2L2 protein], in Hep G2 Cells (PMID 28213291)
- 2-(4-morpholinyl)-8-phenyl-4H-1-benzopyran-4-one inhibits the reaction [Docosahexaenoic Acids results in increased positive regulation of protein import into nucleus], in MCF-7 Cells (PMID 28807874)
- 2-(4-morpholinyl)-8-phenyl-4H-1-benzopyran-4-one inhibits the reaction [[Docosahexaenoic Acids results in increased positive regulation of protein import into nucleus] which affects the localization of NFE2L2 protein], in MCF-7 Cells (PMID 28807874)
- 2-(4-morpholinyl)-8-phenyl-4H-1-benzopyran-4-one results in increased positive regulation of protein import into nucleus, in Lung, Epithelial Cells (PMID 23099361)
- [2-(4-morpholinyl)-8-phenyl-4H-1-benzopyran-4-one results in increased positive regulation of protein import into nucleus] which affects the localization of FOXO3 protein, in Lung, Epithelial Cells (PMID 23099361)
- 2-(4-morpholinyl)-8-phenyl-4H-1-benzopyran-4-one inhibits the reaction [Diethylhexyl Phthalate affects positive regulation of protein kinase B signaling], in Liver, Cell Line, Tumor (PMID 23793038)
- 2-(4-morpholinyl)-8-phenyl-4H-1-benzopyran-4-one inhibits the reaction [Oxygen deficiency affects positive regulation of protein kinase B signaling], in Pulmonary Artery, Myocytes, Smooth Muscle, Cells, Cultured (PMID 24951775)
- 2-(4-morpholinyl)-8-phenyl-4H-1-benzopyran-4-one inhibits the reaction [bromopyruvate results in decreased positive regulation of protein serine/threonine kinase activity], in HL-60 Cells (PMID 24307199)
- 2-(4-morpholinyl)-8-phenyl-4H-1-benzopyran-4-one inhibits the reaction [miltirone inhibits the reaction [1-Methyl-4-phenylpyridinium results in increased positive regulation of reactive oxygen species biosynthetic process]], in Bone Marrow, Cell Line, Tumor (PMID 35810264)
- 2-(4-morpholinyl)-8-phenyl-4H-1-benzopyran-4-one inhibits the reaction [voacangine inhibits the reaction [Oxygen deficiency results in increased positive regulation of reactive oxygen species biosynthetic process]], in Brain, Hippocampus, Neurons, Cell Line (PMID 38666302)
- 2-(4-morpholinyl)-8-phenyl-4H-1-benzopyran-4-one promotes the reaction [[Methionine deficiency co-treated with Choline deficiency] results in increased positive regulation of reactive oxygen species biosynthetic process], in Liver, Cell Line, Tumor (PMID 25712622)
- 2-(4-morpholinyl)-8-phenyl-4H-1-benzopyran-4-one promotes the reaction [Oxygen deficiency results in increased positive regulation of reactive oxygen species biosynthetic process], in Brain, Hippocampus, Neurons, Cell Line (PMID 38666302)
- 2-(4-morpholinyl)-8-phenyl-4H-1-benzopyran-4-one inhibits the reaction [Diethylhexyl Phthalate affects positive regulation of TOR signaling], in Liver, Cell Line, Tumor (PMID 23793038)
- 2-(4-morpholinyl)-8-phenyl-4H-1-benzopyran-4-one inhibits the reaction [[1-(4-(6-bromobenzo(1,3)dioxol-5-yl)-3a,4,5,9b-tetrahydro-3H-cyclopenta(c)quinolin-8-yl)ethanone affects protein import into nucleus] which results in increased export of FOXO3 protein], in MCF-7 Cells (PMID 26470790)
- 2-(4-morpholinyl)-8-phenyl-4H-1-benzopyran-4-one inhibits the reaction [[EGF protein affects protein import into nucleus] which results in increased export of FOXO3 protein], in MCF-7 Cells (PMID 26470790)
- 2-(4-morpholinyl)-8-phenyl-4H-1-benzopyran-4-one inhibits the reaction [[Estradiol affects protein import into nucleus] which results in increased export of FOXO3 protein], in MCF-7 Cells (PMID 26470790)
- 2-(4-morpholinyl)-8-phenyl-4H-1-benzopyran-4-one affects the reaction [1,3-dichloro-2-propanol affects protein lipidation], in Hep G2 Cells (PMID 33581215)
- 2-(4-morpholinyl)-8-phenyl-4H-1-benzopyran-4-one results in increased protein lipidation, in Hep G2 Cells (PMID 33581215)
- 2-(4-morpholinyl)-8-phenyl-4H-1-benzopyran-4-one promotes the reaction [Benzo(a)pyrene results in increased pyroptosis], in Hepatocytes, Cell Line, Extracellular Space (PMID 30726812)
- 2-(4-morpholinyl)-8-phenyl-4H-1-benzopyran-4-one inhibits the reaction [Duloxetine Hydrochloride inhibits the reaction [Rotenone results in increased reactive oxygen species biosynthetic process]], in Neurons, Cell Line, Tumor (PMID 29134401)
- 2-(4-morpholinyl)-8-phenyl-4H-1-benzopyran-4-one inhibits the reaction [rutecarpine inhibits the reaction [tert-Butylhydroperoxide results in increased reactive oxygen species biosynthetic process]], in Hep G2 Cells (PMID 28025122)
- 2-(4-morpholinyl)-8-phenyl-4H-1-benzopyran-4-one inhibits the reaction [spiraeoside inhibits the reaction [[Glucose affects reactive oxygen species metabolic process] which results in increased abundance of Reactive Oxygen Species]], in Myocytes, Cardiac, Cell Line, Transformed, Intracellular Space (PMID 32602595)
- 2-(4-morpholinyl)-8-phenyl-4H-1-benzopyran-4-one inhibits the reaction [thymoquinone affects regulation of cAMP-dependent protein kinase activity], in Keratinocytes, Cell Line (PMID 24355171)
- 2-(4-morpholinyl)-8-phenyl-4H-1-benzopyran-4-one affects regulation of I-kappaB kinase/NF-kappaB signaling, in Pancreas, Cell Line, Tumor (PMID 23992306)
- 2-(4-morpholinyl)-8-phenyl-4H-1-benzopyran-4-one inhibits the reaction [baicalin inhibits the reaction [oxophenylarsine affects regulation of mitochondrial membrane potential]], in HaCaT Cells, Mitochondria (PMID 38865859)
- 2-(4-morpholinyl)-8-phenyl-4H-1-benzopyran-4-one inhibits the reaction [kahweol inhibits the reaction [Hydrogen Peroxide affects regulation of mitochondrial membrane potential]], in Neurons, Cell Line, Tumor, Mitochondrial Membranes (PMID 31306736)
- 2-(4-morpholinyl)-8-phenyl-4H-1-benzopyran-4-one affects regulation of protein kinase B signaling, in Pancreas, Cell Line, Tumor (PMID 23992306)
- 2-(4-morpholinyl)-8-phenyl-4H-1-benzopyran-4-one inhibits the reaction [thymoquinone affects regulation of protein kinase B signaling], in Keratinocytes, Cell Line (PMID 24355171)
- 2-(4-morpholinyl)-8-phenyl-4H-1-benzopyran-4-one promotes the reaction [Emodin results in increased release of cytochrome c from mitochondria], in Hep G2 Cells (PMID 27032576)
- 2-(4-morpholinyl)-8-phenyl-4H-1-benzopyran-4-one promotes the reaction [Paclitaxel results in increased release of cytochrome c from mitochondria], in Urinary Bladder, Cell Line, Tumor (PMID 19426673)
- 2-(4-morpholinyl)-8-phenyl-4H-1-benzopyran-4-one promotes the reaction [Paclitaxel results in increased release of cytochrome c from mitochondria], in HeLa Cells (PMID 19426673)
- 2-(4-morpholinyl)-8-phenyl-4H-1-benzopyran-4-one inhibits the reaction [alanyl-tyrosyl-prolyl-glycyl-lysyl-phenylalanine results in increased release of sequestered calcium ion into cytosol], in Blood Platelets (PMID 19814731)
- 2-(4-morpholinyl)-8-phenyl-4H-1-benzopyran-4-one inhibits the reaction [TFLLRNPNDK-NH2 results in increased release of sequestered calcium ion into cytosol], in Blood Platelets (PMID 19814731)
- 2-(4-morpholinyl)-8-phenyl-4H-1-benzopyran-4-one inhibits the reaction [gomesin results in increased response to oxidative stress], in Cell Line, Tumor (PMID 20433817)
- 2-(4-morpholinyl)-8-phenyl-4H-1-benzopyran-4-one inhibits the reaction [[rosamultin results in decreased response to X-ray] which results in decreased expression of H2AX protein], in Intestines, Epithelial Cells, Cell Line (PMID 38484825)
- TSNAX protein affects the reaction [2-(4-morpholinyl)-8-phenyl-4H-1-benzopyran-4-one inhibits the reaction [[rosamultin results in decreased response to X-ray] which results in decreased expression of H2AX protein]], in Intestines, Epithelial Cells, Cell Line (PMID 38484825)
- 2-(4-morpholinyl)-8-phenyl-4H-1-benzopyran-4-one inhibits the reaction [spiraeoside inhibits the reaction [Glucose results in increased superoxide dismutase activity]], in Myocytes, Cardiac, Cell Line, Transformed, Intracellular Space (PMID 32602595)
- 2-(4-morpholinyl)-8-phenyl-4H-1-benzopyran-4-one inhibits the reaction [Camptothecin results in increased telomerase activity], in Prostate, Cell Line, Tumor (PMID 30851366)
- 2-(4-morpholinyl)-8-phenyl-4H-1-benzopyran-4-one inhibits the reaction [A2M protein modified form results in increased triglyceride biosynthetic process], in Prostate, Cell Line, Tumor (PMID 25720493)
- 2-(4-morpholinyl)-8-phenyl-4H-1-benzopyran-4-one inhibits the reaction [INS protein results in increased triglyceride biosynthetic process], in Prostate, Cell Line, Tumor (PMID 25720493)
- 2-(4-morpholinyl)-8-phenyl-4H-1-benzopyran-4-one affects the reaction [CXCL8 protein affects the reaction [[sodium arsenite results in increased abundance of Arsenic] which affects wound healing, spreading of cells]], in Urothelium, Epithelial Cells, Cell Line, Transformed (PMID 33396024)
- 2-(4-morpholinyl)-8-phenyl-4H-1-benzopyran-4-one inhibits the reaction [bisphenol A results in increased wound healing, spreading of cells], in Breast, Cell Line, Tumor (PMID 27038254)
- 2-(4-morpholinyl)-8-phenyl-4H-1-benzopyran-4-one inhibits the reaction [Endosulfan results in increased wound healing, spreading of cells], in Human Umbilical Vein Endothelial Cells (PMID 32044604)
- 2-(4-morpholinyl)-8-phenyl-4H-1-benzopyran-4-one inhibits the reaction [[sodium arsenite results in increased abundance of Arsenic] which results in increased wound healing, spreading of cells], in PC-3 Cells (PMID 39818140)
- 2-(4-morpholinyl)-8-phenyl-4H-1-benzopyran-4-one inhibits the reaction [[sodium arsenite results in increased abundance of Arsenic] which results in increased wound healing, spreading of cells], in Prostate, Cell Line, Tumor (PMID 39818140)
- 2-(4-morpholinyl)-8-phenyl-4H-1-benzopyran-4-one promotes the reaction [hispolon results in decreased wound healing, spreading of cells], in Nasopharynx, Cell Line, Tumor (PMID 27037602)
- 2-(4-morpholinyl)-8-phenyl-4H-1-benzopyran-4-one results in decreased wound healing, spreading of cells, in PC-3 Cells (PMID 39818140)
